Caption: Methionine uniquely induces the PPP-GDH-PLP node. (A) Metabolic pathways induced by methionine. Illustration of the results of a manual regrouping of the methionine responsive genes into their relevant metabolic pathways, restricted only to central carbon metabolism, and subsequent anabolic processes. The pathway map includes individual genes in central carbon metabolism which are induced by methionine (indicating the fold changes in gene expression). The color bar indicates the fold increase in gene expression. (B) A bird’s-eye view description of the PPP-GDH-PLP node regulated by methionine. Each bead (or filled circle) represents a step in the pathway (see details in Supplemental Figures 4 and 5). Methionine-induced steps are shown with a yellow fill at the centre of the circle for the given step. Precursors generated through this node are shown in the inset; p = 1.2 × 10–6 (Fisher’s exact test) for the methionine-dependent induction of the PPP-GDH-PLP node.
Paper: Methionine coordinates a hierarchically organized anabolic program enabling proliferation. Adhish S. Walvekar, et al. Mol Biol Cell. 2018 Dec 15;29(26):3183-3200. PMC6340205, FIGURE 2:
Pathway figure: Methionine uniquely induces the PPP-GDH-PLP node
